Subunit: ITLN1
Organism: Homo sapiens

Complexes listed under this subunit:
- ITLN1 x2 [PDB; PDB:4wmq, PDB:6usc, PDB:4wmy]